Relations of Homo sapiens NPL in KEGG, through Pathway Commons
These relations were computed from reaction records, so a cited paper may support only one of the underlying steps.

NPL catalyses a step that follows the step catalysed by NEU1; NEU2; NEU3; NEU4.
NPL catalyses a step that precedes the step catalysed by ABAT; AGXT [PMID 6783036]; BCAT2; LDHAL6A [PMID 1996957, 2440048, 3435492, 11276087, 11377399, 16147865 and 4 more]; ME1; ME2; ME3; NME1; NME1-NME2; NME2; NME3; NME4; NME5; NME6; NME7; PC; PDHB; PKLR; PKM; TAT.